# Lithium
KEGG drug group DG00903

Members:
D08133  Lithium
D00801  Lithium carbonate (JP19/USP)  <JP/US>
D04749  Lithium citrate (USP)  <US>
D04750  Lithium hydroxide (USP)
D08134  Lithium acetate
D08135  Lithium bromide
D08136  Lithium gluconate
D08137  Lithium sulfate

Comment:
ATC code: N05AN01
